protein N-terminal glutamine amidohydrolase
KEGG reaction R11560

Equation:
L-Glutaminyl-peptide + H2O <=> L-Glutamyl-protein + Ammonia

Compounds:
H2O (C00001, H2O)
Ammonia (C00014, NH3)
L-Glutaminyl-peptide (C02986, C7H12N3O4R(C2H2NOR)n)
L-Glutamyl-protein (C21456, C7H11N2O5R(C2H2NOR)n)

Substrate-product pairs:
L-Glutaminyl-peptide / L-Glutamyl-protein (RC00010)

Enzymes:
protein N-terminal glutamine amidohydrolase (EC 3.5.1.122)

Orthologs:
protein N-terminal glutamine amidohydrolase (NTAQ1, K21286): human NTAQ1; Arabidopsis AT2G41760

Cross-references:
RHEA: 50683
